OxyR regulon
Caulobacter crescentus NA1000, CollecTF

Regulator gene: A0A0H3CCL0

Activated targets (1):
- katG (CCNA_03138), peroxidase/catalase katG: site CCGGCCACGGAATGGTTTCCTCTATCCATCCGATAAGAACAATCAATTTTA at NC_011916.1:3285913-3285963, Beta-gal reporter assay, DNAse footprinting, EMSA, PMID 21257767
